Causal activity model. Organism: Mus musculus.

1. activity of Spg11 [mutant phenotype: PMID 37871017]
   is causally upstream of or within protein catabolic process [mutant phenotype: PMID 37871017]

2. activity of Spg11 [direct assay: PMID 37871017]
   occurs in: endoplasmic reticulum [PMID 37871017]

3. activity of Spg11 [mutant phenotype: PMID 37871017]
   is causally upstream of or within lysosome organization [mutant phenotype: PMID 37871017]

4. activity of Ap5z1 [mutant phenotype: PMID 37871017]
   is causally upstream of or within gene expression [mutant phenotype: PMID 37871017]

5. activity of Ap5z1 [mutant phenotype: PMID 37871017]
   is causally upstream of or within lysosome organization [mutant phenotype: PMID 37871017]

6. activity of Zfyve26 [mutant phenotype: PMID 37871017]
   is causally upstream of or within lysosome organization [mutant phenotype: PMID 37871017]

7. activity of Ubr4 [mutant phenotype: PMID 37871017]
   is causally upstream of or within protein stabilization [mutant phenotype: PMID 37871017]

8. activity of Ubr4 [mutant phenotype: PMID 37871017]
   is causally upstream of or within protein catabolic process [mutant phenotype: PMID 37871017]

9. activity of Spg11 [mutant phenotype: PMID 37871017]
   is causally upstream of or within intracellular protein localization [mutant phenotype: PMID 37871017]

10. protein binding, enabled by Zfyve26 [physical interaction: PMID 37871017]

11. protein binding, enabled by Ap5z1 [physical interaction: PMID 37871017]

12. protein binding, enabled by Kif13a [physical interaction: PMID 37871017]

13. protein binding, enabled by Spg11 [physical interaction: PMID 37871017]

14. protein binding, enabled by Ubr4 [physical interaction: PMID 37871017]

15. protein binding, enabled by Dctn1 [physical interaction: PMID 37871017]

Gene products: Ap5z1, Dctn1, Kif13a, Spg11, Ubr4, Zfyve26

Model: Spg11, Ap5z1, Ubr4, Zfyve26, Kif13a, Dctn1 mouse PMID:37871017